Curated chemical-gene interactions, Comparative Toxicogenomics Database (part 50 of 72)
Organism: Homo sapiens

- [[Gasoline co-treated with isobutyl alcohol] results in increased abundance of [the compound co-treated with Polycyclic Aromatic Hydrocarbons]] which results in decreased expression of RPUSD2 mRNA (PMID 29432896)
- [Air Pollutants results in increased abundance of the compound] which results in increased expression of RRAD mRNA (PMID 38156290)
- [Air Pollutants results in increased abundance of the compound] which results in decreased expression of RRAGA mRNA (PMID 37586242)
- [Air Pollutants results in increased abundance of the compound] which results in decreased expression of RRAGB mRNA (PMID 37586242)
- [Air Pollutants results in increased abundance of the compound analog] which results in increased expression of RRAGD mRNA (PMID 38156290)
- [Air Pollutants results in increased abundance of the compound] which results in increased expression of RRAGD mRNA (PMID 38156290)
- [[Gasoline co-treated with 1-Butanol] results in increased abundance of [the compound co-treated with Polycyclic Aromatic Hydrocarbons]] which results in decreased expression of RRAGD mRNA (PMID 29432896)
- [[Gasoline co-treated with Ethanol] results in increased abundance of [the compound co-treated with Polycyclic Aromatic Hydrocarbons]] which results in decreased expression of RRAGD mRNA (PMID 29432896)
- [[Gasoline co-treated with isobutyl alcohol] results in increased abundance of [the compound co-treated with Polycyclic Aromatic Hydrocarbons]] which results in decreased expression of RRAGD mRNA (PMID 29432896)
- [Gasoline results in increased abundance of [the compound co-treated with Polycyclic Aromatic Hydrocarbons]] which results in decreased expression of RRAGD mRNA (PMID 29432896)
- [Air Pollutants results in increased abundance of the compound] which results in decreased expression of RRAS mRNA (PMID 38156290)
- [Air Pollutants results in increased abundance of the compound] which results in decreased expression of RRAS2 mRNA (PMID 37586242)
- [Vehicle Emissions results in increased abundance of the compound] which results in decreased expression of RRBP1 mRNA (PMID 36877189)
- [Vehicle Emissions results in increased abundance of the compound] which results in decreased expression of RREB1 mRNA (PMID 36877189)
- [Air Pollutants results in increased abundance of the compound] which results in decreased expression of RRM1 mRNA (PMID 37586242)
- [Air Pollutants results in increased abundance of the compound] which results in decreased expression of RRM2 mRNA (PMID 37586242)
- [[Vehicle Emissions results in increased abundance of the compound] which co-treated with Allergens] results in increased expression of RRM2 mRNA (PMID 38851342)
- [Air Pollutants results in increased abundance of the compound] which results in decreased expression of RRM2B mRNA (PMID 37586242)
- [Air Pollutants results in increased abundance of the compound] which results in increased expression of RRM2B mRNA (PMID 38156290)
- [Air Pollutants results in increased abundance of the compound] which results in decreased expression of RRN3 mRNA (PMID 37586242)
- [Air Pollutants results in increased abundance of the compound] which results in increased expression of RRN3P2 mRNA (PMID 37586242)
- [Air Pollutants results in increased abundance of the compound] which results in increased expression of RRP12 mRNA (PMID 38156290)
- [Air Pollutants results in increased abundance of the compound] which results in decreased expression of RRP15 mRNA (PMID 37586242)
- [[Gasoline co-treated with Ethanol] results in increased abundance of [the compound co-treated with Polycyclic Aromatic Hydrocarbons]] which results in decreased expression of RRP15 mRNA (PMID 29432896)
- [Air Pollutants results in increased abundance of the compound] which results in decreased expression of RRP36 mRNA (PMID 37586242)
- [Air Pollutants results in increased abundance of the compound analog] which results in increased expression of RRP9 mRNA (PMID 38156290)
- [Air Pollutants results in increased abundance of the compound] which results in increased expression of RRP9 mRNA (PMID 38156290)
- [Air Pollutants results in increased abundance of the compound] which results in decreased expression of RRS1 mRNA (PMID 37586242)
- [Vehicle Emissions results in increased abundance of the compound] which results in increased expression of RSAD2 mRNA (PMID 36877189)
- [Air Pollutants results in increased abundance of the compound] which results in decreased expression of RSBN1 mRNA (PMID 37586242)
- [Air Pollutants results in increased abundance of the compound] which results in decreased expression of RSL1D1 mRNA (PMID 37586242)
- [Air Pollutants results in increased abundance of the compound analog] which results in increased expression of RSL24D1 mRNA (PMID 38156290)
- [Air Pollutants results in increased abundance of the compound] which results in decreased expression of RSL24D1 mRNA (PMID 37586242)
- [Air Pollutants results in increased abundance of the compound] which results in increased expression of RSL24D1 mRNA (PMID 38156290)
- [Air Pollutants results in increased abundance of the compound] which results in increased expression of RSPH9 mRNA (PMID 38156290)
- [Air Pollutants results in increased abundance of the compound] which results in decreased expression of RSPO3 mRNA (PMID 37586242)
- [Air Pollutants results in increased abundance of the compound] which results in increased expression of RSPO4 mRNA (PMID 37586242)
- [Air Pollutants results in increased abundance of the compound] which results in decreased expression of RTCA mRNA (PMID 37586242)
- [Air Pollutants results in increased abundance of the compound] which results in increased expression of RTCA mRNA (PMID 38156290)
- [Air Pollutants results in increased abundance of the compound] which results in decreased expression of RTCB mRNA (PMID 37586242)
- [Vehicle Emissions results in increased abundance of the compound] which results in decreased expression of RTEL1 mRNA (PMID 36877189)
- [Air Pollutants results in increased abundance of the compound] which results in increased expression of RTKN mRNA (PMID 37586242)
- [[Vehicle Emissions results in decreased abundance of the compound] which co-treated with Allergens] results in increased expression of RTKN2 mRNA (PMID 38851342)
- [[Vehicle Emissions results in increased abundance of the compound] which co-treated with Allergens] results in increased expression of RTKN2 mRNA (PMID 38851342)
- [Air Pollutants results in increased abundance of the compound] which results in decreased expression of RTL8B mRNA (PMID 38156290)
- [Air Pollutants results in increased abundance of the compound analog] which results in decreased expression of RTN2 mRNA (PMID 38156290)
- [Air Pollutants results in increased abundance of the compound] which results in decreased expression of RTN2 mRNA (PMID 38156290)
- [Air Pollutants results in increased abundance of the compound] which results in decreased expression of RTN4 mRNA (PMID 37586242)
- oxidized-L-alpha-1-palmitoyl-2-arachidonoyl-sn-glycero-3-phosphorylcholine promotes the reaction [the compound affects the expression of RTN4 mRNA] (PMID 17655762)
- the compound promotes the reaction [oxidized-L-alpha-1-palmitoyl-2-arachidonoyl-sn-glycero-3-phosphorylcholine affects the expression of RTN4 mRNA] (PMID 17655762)
- [Vehicle Emissions results in increased abundance of the compound] which results in increased expression of RTN4 mRNA (PMID 36877189)
- [Air Pollutants results in increased abundance of the compound] which results in decreased expression of RTN4IP1 mRNA (PMID 37586242)
- [Air Pollutants results in increased abundance of the compound] which results in decreased expression of RTN4RL1 mRNA (PMID 38156290)
- [Air Pollutants results in increased abundance of the compound] which results in decreased expression of RTP4 mRNA (PMID 38156290)
- [Air Pollutants results in increased abundance of the compound] which results in decreased expression of RTRAF mRNA (PMID 37586242)
- [Air Pollutants results in increased abundance of the compound] which results in increased expression of RUBCNL mRNA (PMID 38156290)
- [Air Pollutants results in increased abundance of the compound] which results in increased expression of RUNDC3A mRNA (PMID 38200189)
- [Air Pollutants results in increased abundance of the compound analog] which results in increased expression of RUNX2 mRNA (PMID 38156290)
- [Air Pollutants results in increased abundance of the compound] which results in increased expression of RUNX2 mRNA (PMID 38156290)
- [Vehicle Emissions results in increased abundance of the compound] which results in increased expression of RUNX2 mRNA (PMID 38156290)
- [Air Pollutants results in increased abundance of the compound] which results in decreased expression of RUSC1 mRNA (PMID 37586242)
- [Air Pollutants results in increased abundance of the compound] which results in increased expression of RUSF1 mRNA (PMID 37586242)
- [Air Pollutants results in increased abundance of the compound] which results in decreased expression of RWDD1 mRNA (PMID 37586242)
- [Air Pollutants results in increased abundance of the compound] which results in increased expression of RWDD2A mRNA (PMID 38156290)
- [Air Pollutants results in increased abundance of the compound] which results in decreased expression of RWDD2B mRNA (PMID 37586242)
- [Air Pollutants results in increased abundance of the compound] which results in increased expression of RWDD3 mRNA (PMID 35653832)
- [Air Pollutants results in increased abundance of the compound] which results in decreased expression of RWDD4 mRNA (PMID 37586242)
- [Vehicle Emissions results in increased abundance of the compound] which affects the expression of RWDD4 mRNA (PMID 36877189)
- [Air Pollutants results in increased abundance of the compound] which results in decreased expression of RXRA mRNA (PMID 38156290)
- 2-methyl-2H-pyrazole-3-carboxylic acid (2-methyl-4-o-tolylazophenyl)amide inhibits the reaction [the compound results in decreased expression of RXRB mRNA] (PMID 28655636)
- [Air Pollutants results in increased abundance of the compound analog] which results in increased expression of RXYLT1 mRNA (PMID 38156290)
- [Air Pollutants results in increased abundance of the compound] which results in decreased expression of RXYLT1 mRNA (PMID 37586242)
- [Air Pollutants results in increased abundance of the compound] which results in increased expression of RXYLT1 mRNA (PMID 38156290)
- [[Gasoline co-treated with Ethanol] results in increased abundance of [the compound co-treated with Polycyclic Aromatic Hydrocarbons]] which results in decreased expression of RXYLT1 mRNA (PMID 29432896)
- [[Gasoline co-treated with Ethanol] results in increased abundance of [the compound co-treated with Polycyclic Aromatic Hydrocarbons]] which results in decreased expression of RYK mRNA (PMID 29432896)
- [Vehicle Emissions results in increased abundance of the compound] which results in decreased expression of RYK mRNA (PMID 36877189)
- [Air Pollutants results in increased abundance of the compound analog] which results in decreased expression of S100A10 mRNA (PMID 38156290)
- [Air Pollutants results in increased abundance of the compound] which results in decreased expression of S100A10 mRNA (PMID 38156290)
- [[Gasoline co-treated with isobutyl alcohol] results in increased abundance of [the compound co-treated with Polycyclic Aromatic Hydrocarbons]] which results in decreased expression of S100A10 mRNA (PMID 29432896)
- [Air Pollutants results in increased abundance of the compound] which results in decreased expression of S100A11 mRNA (PMID 38200189)
- [Air Pollutants results in increased abundance of the compound] which results in decreased expression of S100A12 mRNA (PMID 38200189)
- [Air Pollutants results in increased abundance of the compound] which results in decreased expression of S100A13 mRNA (PMID 38156290)
- [[Gasoline co-treated with Ethanol] results in increased abundance of [the compound co-treated with Polycyclic Aromatic Hydrocarbons]] which results in increased expression of S100A14 mRNA (PMID 29432896)
- [[Gasoline co-treated with isobutyl alcohol] results in increased abundance of [the compound co-treated with Polycyclic Aromatic Hydrocarbons]] which results in increased expression of S100A14 mRNA (PMID 29432896)
- [Air Pollutants results in increased abundance of the compound] which results in decreased expression of S100A2 mRNA (PMID 38156290)
- [Air Pollutants results in increased abundance of the compound analog] which results in decreased expression of S100A4 mRNA (PMID 38156290)
- [Air Pollutants results in increased abundance of the compound] which results in decreased expression of S100A4 mRNA (PMID 38156290)
- [Air Pollutants results in increased abundance of the compound] which results in decreased expression of S100A6 mRNA (PMID 38156290)
- [Air Pollutants results in increased abundance of the compound analog] which affects the expression of S100A7 mRNA (PMID 38156290)
- [Air Pollutants results in increased abundance of the compound] which affects the expression of S100A7 mRNA (PMID 38156290)
- [Vehicle Emissions results in increased abundance of the compound] which results in increased expression of S100A7 mRNA (PMID 38156290)
- [Air Pollutants results in increased abundance of the compound analog] which results in increased expression of S100A8 mRNA (PMID 38156290)
- [Air Pollutants results in increased abundance of the compound] which affects the expression of S100A8 mRNA (PMID 38156290)
- [Air Pollutants results in increased abundance of the compound] which results in decreased expression of S100A8 mRNA (PMID 38200189)
- [[Gasoline co-treated with 1-Butanol] results in increased abundance of [the compound co-treated with Polycyclic Aromatic Hydrocarbons]] which results in increased expression of S100A8 mRNA (PMID 29432896)
- [[Gasoline co-treated with Ethanol] results in increased abundance of [the compound co-treated with Polycyclic Aromatic Hydrocarbons]] which results in increased expression of S100A8 mRNA (PMID 29432896)
- [[Gasoline co-treated with isobutyl alcohol] results in increased abundance of [the compound co-treated with Polycyclic Aromatic Hydrocarbons]] which results in increased expression of S100A8 mRNA (PMID 29432896)
- [Gasoline results in increased abundance of [the compound co-treated with Polycyclic Aromatic Hydrocarbons]] which results in increased expression of S100A8 mRNA (PMID 29432896)
- [Vehicle Emissions results in increased abundance of the compound] which results in increased expression of S100A8 mRNA (PMID 38156290)
- [Air Pollutants results in increased abundance of the compound] which results in decreased expression of S100A9 mRNA (PMID 38156290, 38200189)
- [[Gasoline co-treated with 1-Butanol] results in increased abundance of [the compound co-treated with Polycyclic Aromatic Hydrocarbons]] which results in increased expression of S100A9 mRNA (PMID 29432896)
- [[Gasoline co-treated with Ethanol] results in increased abundance of [the compound co-treated with Polycyclic Aromatic Hydrocarbons]] which results in increased expression of S100A9 mRNA (PMID 29432896)
- [[Gasoline co-treated with isobutyl alcohol] results in increased abundance of [the compound co-treated with Polycyclic Aromatic Hydrocarbons]] which results in increased expression of S100A9 mRNA (PMID 29432896)
- [Gasoline results in increased abundance of [the compound co-treated with Polycyclic Aromatic Hydrocarbons]] which results in increased expression of S100A9 mRNA (PMID 29432896)
- [Air Pollutants results in increased abundance of the compound analog] which results in increased expression of S100P mRNA (PMID 38156290)
- [Air Pollutants results in increased abundance of the compound] which results in increased expression of S100P mRNA (PMID 38156290)
- [Vehicle Emissions results in increased abundance of the compound] which results in increased expression of S100P mRNA (PMID 38156290)
- [Air Pollutants results in increased abundance of the compound analog] which results in decreased expression of S1PR3 mRNA (PMID 38156290)
- [Air Pollutants results in increased abundance of the compound] which results in decreased expression of S1PR3 mRNA (PMID 38156290)
- [Air Pollutants results in increased abundance of the compound analog] which results in decreased expression of S1PR5 mRNA (PMID 38156290)
- [Air Pollutants results in increased abundance of the compound] which results in decreased expression of S1PR5 mRNA (PMID 38156290)
- [Air Pollutants results in increased abundance of the compound analog] which results in increased expression of SAA1 mRNA (PMID 38156290)
- [Air Pollutants results in increased abundance of the compound] which results in decreased expression of SAA1 mRNA (PMID 38156290)
- [Air Pollutants results in increased abundance of the compound analog] which results in increased expression of SAA2 mRNA (PMID 38156290)
- [Air Pollutants results in increased abundance of the compound] which results in decreased expression of SAA2 mRNA (PMID 38156290)
- [Air Pollutants results in increased abundance of the compound] which results in decreased expression of SAAL1 mRNA (PMID 37586242)
- [Air Pollutants results in increased abundance of the compound] which results in decreased expression of SAC3D1 mRNA (PMID 37586242, 38156290)
- [[Gasoline co-treated with Ethanol] results in increased abundance of [the compound co-treated with Polycyclic Aromatic Hydrocarbons]] which results in increased expression of SAC3D1 mRNA (PMID 29432896)
- [Air Pollutants results in increased abundance of the compound] which results in decreased expression of SACM1L mRNA (PMID 37586242)
- [Air Pollutants results in increased abundance of the compound] which results in decreased expression of SACS mRNA (PMID 37586242)
- [Air Pollutants results in increased abundance of the compound] which results in decreased expression of SALL2 mRNA (PMID 38156290)
- [Air Pollutants results in increased abundance of the compound] which results in decreased expression of SAMD1 mRNA (PMID 38156290)
- [Air Pollutants results in increased abundance of the compound] which results in decreased expression of SAMD10 mRNA (PMID 38156290)
- [Air Pollutants results in increased abundance of the compound] which results in decreased expression of SAMD13 mRNA (PMID 37586242)
- [Vehicle Emissions results in increased abundance of the compound] which affects the expression of SAMD4A mRNA (PMID 36877189)
- [Air Pollutants results in increased abundance of the compound] which results in increased expression of SAMD4B mRNA (PMID 37586242)
- [Air Pollutants results in increased abundance of the compound analog] which results in decreased expression of SAMD5 mRNA (PMID 38156290)
- [Air Pollutants results in increased abundance of the compound] which results in decreased expression of SAMD5 mRNA (PMID 38156290)
- [Vehicle Emissions results in increased abundance of the compound] which results in decreased expression of SAMD5 mRNA (PMID 38156290)
- [Air Pollutants results in increased abundance of the compound] which results in decreased expression of SAMD9 mRNA (PMID 38156290)
- [Vehicle Emissions results in increased abundance of the compound] which results in increased expression of SAMD9L mRNA (PMID 36877189)
- [Air Pollutants results in increased abundance of the compound] which results in decreased expression of SAMHD1 mRNA (PMID 38156290)
- [Air Pollutants results in increased abundance of the compound] which results in decreased expression of SAP130 mRNA (PMID 37586242)
- [Vehicle Emissions results in increased abundance of the compound] which affects the expression of SAP130 mRNA (PMID 36877189)
- [Air Pollutants results in increased abundance of the compound analog] which results in decreased expression of SAP30-DT mRNA (PMID 38156290)
- [Air Pollutants results in increased abundance of the compound] which results in decreased expression of SAP30-DT mRNA (PMID 38156290)
- [Air Pollutants results in increased abundance of the compound] which results in decreased expression of SAPCD2 mRNA (PMID 38156290)
- [[Gasoline co-treated with Ethanol] results in increased abundance of [the compound co-treated with Polycyclic Aromatic Hydrocarbons]] which results in decreased expression of SAR1B mRNA (PMID 29432896)
- [Air Pollutants results in increased abundance of the compound] which results in decreased expression of SARAF mRNA (PMID 37586242)
- [Air Pollutants results in increased abundance of the compound] which results in decreased expression of SARNP mRNA (PMID 37586242)
- [Air Pollutants results in increased abundance of the compound analog] which results in increased expression of SARS1 mRNA (PMID 38156290)
- [Air Pollutants results in increased abundance of the compound] which results in increased expression of SARS1 mRNA (PMID 38156290)
- [Gasoline results in increased abundance of [the compound co-treated with Polycyclic Aromatic Hydrocarbons]] which results in increased expression of SARS1 mRNA (PMID 29432896)
- [Vehicle Emissions results in increased abundance of the compound] which results in increased expression of SARS1 mRNA (PMID 36877189)
- [Vehicle Emissions results in increased abundance of the compound] which results in increased expression of SARS2 mRNA (PMID 36877189)
- [Air Pollutants results in increased abundance of the compound] which results in increased expression of SART1 mRNA (PMID 37586242)
- [Air Pollutants results in increased abundance of the compound] which results in decreased expression of SASH1 mRNA (PMID 37586242)
- [Air Pollutants results in increased abundance of the compound] which results in decreased expression of SASS6 mRNA (PMID 37586242)
- [Air Pollutants results in increased abundance of the compound] which results in increased expression of SAT1 mRNA (PMID 38156290)
- [Air Pollutants results in increased abundance of the compound] which results in increased expression of SBF2-AS1 mRNA (PMID 38156290)
- [Air Pollutants results in increased abundance of the compound] which results in decreased expression of SBK1 mRNA (PMID 38156290)
- [Vehicle Emissions results in increased abundance of the compound] which results in decreased expression of SBNO1 mRNA (PMID 36877189)
- [Air Pollutants results in increased abundance of the compound] which results in increased expression of SBNO2 mRNA (PMID 37586242)
- 2-methyl-2H-pyrazole-3-carboxylic acid (2-methyl-4-o-tolylazophenyl)amide inhibits the reaction [the compound results in increased expression of SBSN mRNA] (PMID 28655636)
- [[Gasoline co-treated with 1-Butanol] results in increased abundance of [the compound co-treated with Polycyclic Aromatic Hydrocarbons]] which results in decreased expression of SC5D mRNA (PMID 29432896)
- [[Gasoline co-treated with isobutyl alcohol] results in increased abundance of [the compound co-treated with Polycyclic Aromatic Hydrocarbons]] which results in decreased expression of SC5D mRNA (PMID 29432896)
- [Air Pollutants results in increased abundance of the compound] which results in increased expression of SCAF1 mRNA (PMID 37586242)
- 2-methyl-2H-pyrazole-3-carboxylic acid (2-methyl-4-o-tolylazophenyl)amide inhibits the reaction [the compound results in increased expression of SCAF8 mRNA] (PMID 28655636)
- [Air Pollutants results in increased abundance of the compound] which results in decreased expression of SCAF8 mRNA (PMID 37586242)
- [Air Pollutants results in increased abundance of the compound] which results in decreased expression of SCAND1 mRNA (PMID 37586242)
- [Air Pollutants results in increased abundance of the compound analog] which results in increased expression of SCAND3 mRNA (PMID 38156290)
- [Air Pollutants results in increased abundance of the compound] which results in increased expression of SCAND3 mRNA (PMID 38156290)
- [Air Pollutants results in increased abundance of the compound analog] which results in decreased expression of SCARA3 mRNA (PMID 38156290)
- [Air Pollutants results in increased abundance of the compound] which affects the methylation of and affects the expression of SCARA3 mRNA (PMID 33212358)
- [Air Pollutants results in increased abundance of the compound] which results in decreased expression of SCARA3 mRNA (PMID 38156290)
- [[Gasoline co-treated with 1-Butanol] results in increased abundance of [the compound co-treated with Polycyclic Aromatic Hydrocarbons]] which results in decreased expression of SCARA3 mRNA (PMID 29432896)
- [[Gasoline co-treated with isobutyl alcohol] results in increased abundance of [the compound co-treated with Polycyclic Aromatic Hydrocarbons]] which results in increased expression of SCARA3 mRNA (PMID 29432896)
- [Gasoline results in increased abundance of [the compound co-treated with Polycyclic Aromatic Hydrocarbons]] which results in increased expression of SCARA3 mRNA (PMID 29432896)
- [Air Pollutants results in increased abundance of the compound analog] which results in decreased expression of SCARF2 mRNA (PMID 38156290)
- [Air Pollutants results in increased abundance of the compound] which results in decreased expression of SCARF2 mRNA (PMID 38156290)
- [Air Pollutants results in increased abundance of the compound] which results in increased expression of SCARNA2 mRNA (PMID 37586242)
- [Air Pollutants results in increased abundance of the compound analog] which results in decreased expression of SCARNA20 mRNA (PMID 38156290)
- [Air Pollutants results in increased abundance of the compound] which results in decreased expression of SCARNA20 mRNA (PMID 38156290)
- [Air Pollutants results in increased abundance of the compound] which results in increased expression of SCARNA21 mRNA (PMID 38200189)
- [Air Pollutants results in increased abundance of the compound] which results in decreased expression of SCARNA22 mRNA (PMID 38200189)
- [Air Pollutants results in increased abundance of the compound] which results in decreased expression of SCARNA23 mRNA (PMID 38156290)
- [Air Pollutants results in increased abundance of the compound] which results in decreased expression of SCCPDH mRNA (PMID 37586242)
- [Air Pollutants results in increased abundance of the compound] which results in increased expression of SCD mRNA (PMID 37586242)
- [[Gasoline co-treated with isobutyl alcohol] results in increased abundance of [the compound co-treated with Polycyclic Aromatic Hydrocarbons]] which results in decreased expression of SCD mRNA (PMID 29432896)
- [Air Pollutants results in increased abundance of the compound] which results in decreased expression of SCD5 mRNA (PMID 38156290)
- [Air Pollutants results in increased abundance of the compound analog] which results in decreased expression of SCEL mRNA (PMID 38156290)
- [Air Pollutants results in increased abundance of the compound] which results in decreased expression of SCEL mRNA (PMID 38156290)
- [Vehicle Emissions results in increased abundance of the compound] which results in increased expression of SCEL mRNA (PMID 36877189)
- [Vehicle Emissions results in increased abundance of the compound] which results in increased expression of SCFD1 mRNA (PMID 36877189)
- [Air Pollutants results in increased abundance of the compound] which results in decreased expression of SCFD2 mRNA (PMID 37586242)
- [Air Pollutants results in increased abundance of the compound] which results in decreased expression of SCG5 mRNA (PMID 37586242)
- [Air Pollutants results in increased abundance of the compound] which results in increased expression of SCGB1A1 mRNA (PMID 37586242)
- [Air Pollutants results in increased abundance of the compound] which results in increased expression of SCGB3A1 mRNA (PMID 37586242)
- [Air Pollutants results in increased abundance of the compound analog] which results in increased expression of SCIRT mRNA (PMID 38156290)
- [Air Pollutants results in increased abundance of the compound] which results in increased expression of SCIRT mRNA (PMID 38156290)
- [Air Pollutants results in increased abundance of the compound] which results in decreased expression of SCLT1 mRNA (PMID 37586242)
- [Air Pollutants results in increased abundance of the compound] which results in increased expression of SCML1 mRNA (PMID 38156290)
- [Air Pollutants results in increased abundance of the compound] which results in increased expression of SCML2 mRNA (PMID 38156290)
- [Air Pollutants results in increased abundance of the compound analog] which results in decreased expression of SCN1B mRNA (PMID 38156290)
- [Air Pollutants results in increased abundance of the compound] which results in decreased expression of SCN1B mRNA (PMID 38156290)
- [Air Pollutants results in increased abundance of the compound] which results in increased expression of SCN3B mRNA (PMID 38156290)
- [[Gasoline co-treated with Ethanol] results in increased abundance of [the compound co-treated with Polycyclic Aromatic Hydrocarbons]] which results in increased expression of SCNM1 mRNA (PMID 29432896)
- 2-methyl-2H-pyrazole-3-carboxylic acid (2-methyl-4-o-tolylazophenyl)amide inhibits the reaction [the compound results in increased expression of SCNN1A mRNA] (PMID 28655636)
- [Air Pollutants results in increased abundance of the compound analog] which results in decreased expression of SCNN1A mRNA (PMID 38156290)
- [Air Pollutants results in increased abundance of the compound] which results in decreased expression of SCNN1A mRNA (PMID 38156290)
- [Air Pollutants results in increased abundance of the compound] which results in increased expression of SCNN1A mRNA (PMID 37586242)
- 2-methyl-2H-pyrazole-3-carboxylic acid (2-methyl-4-o-tolylazophenyl)amide inhibits the reaction [the compound results in increased expression of SCNN1D mRNA] (PMID 28655636)
- [Air Pollutants results in increased abundance of the compound] which results in decreased expression of SCOC mRNA (PMID 37586242)

Compound: Particulate Matter (MeSH D052638)
